BirA regulon
Colwellia psychrerythraea 34H, RegPrecise 3

Biological process: Biotin biosynthesis
Effector: Biotin
Regulator family: BirA
Regulator locus tag: CPS_4745
Regulog: BirA - Alteromonadales
Regulator type: Transcription factor
Regulation mode: repressor
Size: 5 genes in 2 operons
Method: comparative genomics reconstruction; positions are relative to the first gene's start codon

Regulated operons:
Operon bioA
  Site: ATGTCAACG-(15)-GGTTAACAA at -33 (score 7.7)
  bioA (CPS_2593): Adenosylmethionine-8-amino-7-oxononanoate aminotransferase (EC 2.6.1.62)
Operon bioB-bioF-bioC-bioD
  Site: TTGTTAACC-(15)-CGTTGACAT at -87 (score 7.7)
  bioB (CPS_2594): Biotin synthase (EC 2.8.1.6)
  bioF (CPS_2595): 8-amino-7-oxononanoate synthase (EC 2.3.1.47)
  bioC (CPS_2596): Biotin biosynthesis protein BioC
  bioD (CPS_2597): Dethiobiotin synthetase (EC 6.3.3.3)
